Pathway figure: Schematic figure illustrating the signaling pathway activation with mechanical ventilation and bleomycin
Paper: Suppression of Ventilation-Induced Diaphragm Fibrosis through the Phosphoinositide 3-Kinase-γ in a Murine Bleomycin-Induced Acute Lung Injury Model. Li-Fu Li, et al. Int J Mol Sci. 2024 Jun;25(12). PMC11203512, F8
Automatic matches of the figure's words to Homo sapiens gene names (unchecked): PIK3CA, PIK3CB, PIK3CD, PIK3CG, PIK3R3, PIK3R4, PIK3R5, PIK3R6, PIK3R1, PIK3R2, TGFB1, PPARGC1A, TRIM63, BNIP3

Caption: Schematic figure illustrating the signaling pathway activation with mechanical ventilation and bleomycin. Bleomycin-induced augmentation of mechanical stretch−mediated cytokine production, diaphragm damage, and fibrosis were attenuated in PI3K−γ−deficient mice and via pharmacological inhibition with AS605240. BNIP3 = BCL2/adenovirus E1B 19 kDa protein-interacting protein 3; MDA = malondialdehyde; MuRF−1 = muscle ring finger−1; PGC−1α = peroxisome proliferator-activated receptor-γ coactivator; PI3K−γ−/− = PI3K−γ−deficient mice; ROS = reactive oxygen species; TGF−β1 = transforming growth factor−β1; VIDD = ventilator−induced diaphragm dysfunction
